Relations of Homo sapiens DOCK6 in NCI Pathway Interaction Database, through Pathway Commons
These relations were computed from reaction records, so a cited paper may support only one of the underlying steps.

DOCK6 changes the state of CDC42 [PMID 1429634, 1439791, 1956381, 7479768, 7721814, 7753201 and 121 more]; RAC1 [PMID 7479768, 7721814, 7753201, 7980444, 8276860, 8297393 and 162 more].